EC 2.7.13.3: histidine kinase (BRENDA) (part 13 of 16)

Protein in Vibrio cholerae O1: VC_0622 (Q9KUA1) [Chourashi 2016]
Activators (+) in Vibrio cholerae O1: mucin (the enzyme ChiS is activated 7.4fold in presence of intestinal mucin in vivo and in media supplemented with 2% w/v porcine mucin, the isogenic chiS mutant (ChiS?) shows less growth compared to the wild-type strain ChiS+ in the presence of mucin supplemented media. Activation of ChiS in the host intestine) [Chourashi 2016]
Specific activity in Vibrio cholerae O1: 0.04 µmol/min/mg (wild-type strain in absence of mucin, 37°C, pH not specified in the publication) [Chourashi 2016]; 0.1805 µmol/min/mg (wild-type strain in presence of mucin, 37°C, pH not specified in the publication) [Chourashi 2016]
Function in Vibrio cholerae O1: malfunction (the isogenic chiS mutant (ChiS-) shows less growth compared to the wild-type strain ChiS+ in the presence of mucin supplemented media. The mutant ChiS- strain also shows highly retarded motility as well as mucin layer penetration in vitro) [Chourashi 2016]; physiological function (role of a sensor histidine kinase ChiS as an regulator in pathogenesis. The enzyme regulates the chitin utilization pathway and the associated two required factors, chitin binding protein and chitinases, like ChiA2. Enzyme ChiS is important for adherence and survival in HT-29 cells. ChiS is an important factor for utilizing mucin as a sole nutrient source. Cell adhesion, motility, and mucin penetration depends on ChiS. ChiS affects suckling mice colonization in mice and contributes in fluid accumulation as well as colonization in rabbit intestine) [Chourashi 2016]
Molecular weight in Vibrio cholerae O1: 133000 Da [Chourashi 2016]
Names used in Vibrio cholerae O1: ChiS [Chourashi 2016]; sensor histidine kinase [Chourashi 2016]; VC0622 [Chourashi 2016]; VC_0622 [Chourashi 2016]

Protein in Bradyrhizobium japonicum: fixL (P23222) [David 1988, Anthamatten 1991, Gong 1998]; nodV (P15939) [Gottfert 1990, Gottfert 2001]; nodV (P15939), fixL (P23222) (nodV (P15939): strain USDA110) [Kaneko 2002]
Natural substrates and products in Bradyrhizobium japonicum: NodV and NodW proteins are members of the family of two-component regulatory systems, NodV responds to an environmental stimulus and, after signal transduction, NodW may be required to positively regulate the transcription of one or several unknown genes involved in the nodulation process [Gottfert 1990]; FixL and FixJ proteins are members of the two-component sensor/regulator family [Anthamatten 1991]; the enzyme is a biological oxygen sensors that restricts the expression of specific genes to hypoxic conditions [Gong 1998]
Cofactors in Bradyrhizobium japonicum: heme (the oxygen-detecting domain is a heme binding region that controls the activity of an attached histidine kinase. In the absence of bound ligand, the heme domain permits kinase activity. In the presence of bound ligand, this domain turns off kinase activity) [Gong 1998]
Names used in Bradyrhizobium japonicum: sensor protein fixL [David 1988, Kaneko 2002, Anthamatten 1991, Gong 1998]; nodulation protein V [Gottfert 1990, Gottfert 2001, Kaneko 2002]; NodV protein [Gottfert 1990]

Protein in Vibrio harveyi: luxN (P0C5S6) [Bassler 1993]; luxQ (P54302) [Bassler 1994, Buelow 2010]
Natural substrates and products in Vibrio harveyi: the enzyme is involved in regulation of density-dependent expression of luminescence in Vibrio harveyi [Bassler 1993, Bassler 1994]
Cofactors in Vibrio harveyi: ATP [Buelow 2010]
Expression in Vibrio harveyi: regulated by the small molecule autoinducer AI-2 [Buelow 2010]
Localisation in Vibrio harveyi: membrane (integral membrane protein) [Buelow 2010]
Post-translational modification in Vibrio harveyi: phosphoprotein [Buelow 2010]
Names used in Vibrio harveyi: sensor protein luxN [Bassler 1993]; sensor protein luxQ [Bassler 1994]; LuxQ [Buelow 2010]

Protein in Cereibacter sphaeroides: regB (Q3J6C1) [Eraso 1995, Ouchane 1999, Qian 1996]; cheA (Q53135) [Ward 1995]
Natural substrates and products in Cereibacter sphaeroides: ATP + a protein -> ADP + a phosphoprotein (PrrB is responsive to the removal of oxygen and functions through the response regulator PrrA. Together, prrB and prrA provide the major signal involved in synthesis of the specialized intracytoplasmic membrane, harboring components essential to the light reactions of photosynthesis. PrrB is a global regulator of photosynthesis gene expression) [Eraso 1995]; ATP + a protein -> ADP + a phosphoprotein (photosynthesis gene expression in Rhodobacter sphaeroides is controlled in part by the two-component regulatory system composed of a membrane-bound sensor kinase PrrB and a response regulator PrrA) [Ouchane 1999]; ATP + a protein -> ADP + a phosphoprotein (regB is part of a two-component system and encodes a sensor kinase involved in the global regulation of both anoxygenic light-dependent- and oxygenic light-independent CO2 fixation as well as anoxygenic photosystem biosynthesis) [Qian 1996]; ATP + a protein -> ADP + a phosphoprotein (enzyme is involved in chemotaxis) [Ward 1995]
Localisation in Cereibacter sphaeroides: membrane [Ouchane 1999]
Names used in Cereibacter sphaeroides: PRRB [Eraso 1995]; sensor histidine kinase regB (PrrB protein) [Eraso 1995, Ouchane 1999, Qian 1996]; chemotaxis protein cheA [Ward 1995]

Protein in Anaplasma phagocytophilum: pleC (Q2GJD7) [Lai 2009]
Cofactors in Anaplasma phagocytophilum: ATP [Lai 2009]
Expression in Anaplasma phagocytophilum: down-regulated (during Anaplasma phagocytophilum development in human promyelocytic HL-60 cells, PleC is downregulated prior to extracellular release) [Lai 2009]; up-regulated (during Anaplasma phagocytophilum development in human promyelocytic HL-60 cells, PleC is upregulated at the exponential growth stage) [Lai 2009]
Molecular weight in Anaplasma phagocytophilum: 50000 Da (SDS-PAGE) [Lai 2009]
Cloning in Anaplasma phagocytophilum: expressed in Escherichia coli BL21(DE3) cells [Lai 2009]
Purification in Anaplasma phagocytophilum: amylose resin column chromatography [Lai 2009]
Names used in Anaplasma phagocytophilum: PleC [Lai 2009]; PleCHKD (the PleC kinase domain has histidine kinase activity) [Lai 2009]; sensor kinase [Lai 2009]

Protein in Geobacillus stearothermophilus: studied in [Bick 2009]
Cofactors in Geobacillus stearothermophilus: ATP [Bick 2009]
Inhibitors (-) in Geobacillus stearothermophilus: Sda (potent inhibitor of KinB autophosphorylation, Sda directly inhibits sporulation histidine kinase in response to DNA damage and replication defects, Sda acts to sterically block communication between the catalytic ATP-binding and dimerization/histidinephosphotransfer domains required for autophosphorylation, as well as to sterically block communication between the response regulator Spo0F and DHp domain required for phosphotransfer and phosphatase activities) [Bick 2009]
Post-translational modification in Geobacillus stearothermophilus: phosphoprotein (autophosphorylation in the presence of ATP) [Bick 2009]
Subunits in Geobacillus stearothermophilus: dimer (x-ray crystallography) [Bick 2009]
Crystal structure in Geobacillus stearothermophilus: in complex with inhibitor Sda, crystals only form in the presence of ADP-Mg2+ (but not with ATP or AMPPNP, and not in the absence of nucleotide) [Bick 2009]
Cloning in Geobacillus stearothermophilus: expressed in Escherichia coli Rosetta2 DE3 cells [Bick 2009]
Purification in Geobacillus stearothermophilus: Ni2+-affinity column chromatography, followed by anion exchange chromatography and gel filtration [Bick 2009]
Names used in Geobacillus stearothermophilus: KinB [Bick 2009]; sporulation histidine kinase [Bick 2009]

Protein in Sclerotinia sclerotiorum: SS1G_12694 (A7F519) [Duan 2013]
Function in Sclerotinia sclerotiorum: evolution (histidine kinase Shk1 is a member of the histidine kinase class III, whose members are all known to signal through the high-osmolarity glycerol mitogen-activated protein kinase) [Duan 2013]; malfunction (disruption of Shk1 results in resistance to phenylpyrrole and dicarboximide fungicides and increases sensitivity to hyperosmotic stress and H2O2-induced oxidative stress. The Shk1 mutant shows a significant reduction in vegetative hyphal growth and is unable to produce sclerotia. The Shk1 mutant shows no change in virulence. All the defects are restored by genetic complementation of the Shk1 deletion mutant with the wild-type Shk1 gene) [Duan 2013]; physiological function (two-component histidine kinases (HKs) regulate responses to environmental stimuli in bacteria and eukaryotes, including yeasts, plants, slime moulds and filamentous fungi. Fungal histidine kinases are involved in osmotic and oxidative stress responses, hyphal development, fungicide sensitivity and virulence. The two-component histidine kinase Shk1 controls stress response, sclerotial formation and fungicide resistance in Sclerotinia sclerotiorum. The expression of SsHOG1 (the last kinase of the Hog pathway) and glycerol accumulation are regulated by the Shk1 gene, but PAK (p21-activated kinase) is not) [Duan 2013]
Source tissue in Sclerotinia sclerotiorum: sclerotium [Duan 2013]
Variants in Sclerotinia sclerotiorum: generation of a Shk1 deletion mutant, all the defects are restored by genetic complementation of the Shk1 deletion mutant with the wild-type Shk1 gene [Duan 2013]
Cloning in Sclerotinia sclerotiorum: gene SS1G_12694, DNa and amino acid sequence determination and analysis, quantitative real-time PCR expression analysis [Duan 2013]
Names used in Sclerotinia sclerotiorum: Shk1 [Duan 2013]; SS1G_12694 [Duan 2013]; two-component histidine kinase [Duan 2013]

Protein in Clostridium tetani: CTC_02155 (Q892E7), resE (Q893B1), CTC_01905 (Q893C2), yesM (Q893H6), resE (Q893K0), cheA (Q893S8), CTC_01491 (Q894P4), resE (Q894W4), phoR (Q895Y4), CTC_00873 (Q896X1), CTC_00806 (Q897D4), spaK (Q897U6), phoR (Q898N3), CTC_00191 (Q899I6) [Bruggemann 2003]
Names used in Clostridium tetani: alkaline phosphatase synthesis sensor protein phoR [Bruggemann 2003]; chemotaxis protein cheA [Bruggemann 2003]; phosphate regulon sensor protein phoR [Bruggemann 2003]; sensor kinase dpiB [Bruggemann 2003]; sensor protein resE [Bruggemann 2003]; sensory transduction protein kinase [Bruggemann 2003]; subtilin biosynthesis sensor protein spaK [Bruggemann 2003]; two-component sensor kinase yesM [Bruggemann 2003]

Protein in Nostoc punctiforme: strain PCC 73102 [Ma 2008]
Variants in Nostoc punctiforme: deletion of 7 N-terminal enzyme residues affects dimer organization [Ma 2008]
Subunits in Nostoc punctiforme: dimer (the signal transduction histidine kinase domain, H-NOXA revealing a Per-Arnt-Sim fold, monomers dimerize in a parallel arrangement juxtaposing their N-terminal helices and preceding residues, overview) [Ma 2008]; the N-terminal domain in an STHK from Nostoc punctiforme is homologous to the central region in soluble guanylyl cyclase, the main receptor for nitric oxide, structure-function analysis and dimerization mechanism, overview [Ma 2008]
Crystal structure in Nostoc punctiforme: dimerized signal transduction histidine kinase domain H-NOXA domain residues 8-121, 4°C, sitting-drop vapor diffusion, 20 mg/ml NpSTHK8121 in 5 mM Tris, pH 7.5, 100 mM NaCl, 1 mM 2-mercaptoethanol, is mixed with an equal volume of reservoir solution containing 1.7-1.9 M ammonium sulfate, 100 mM Tris-HCl, pH 7.7-9.0, for crystallization of the full-length enzyme, 15 mg/ml protein is mixed with equal volume of 0.1 M HEPES, pH 7.5, and 1.5 M lithium sulfate monohydrate, crystals appear after 3 days at 20°C, X-ray diffraction structure determination and analysis at 2.1 A resolution [Ma 2008]
Cloning in Nostoc punctiforme: expression of His-tagged 1-121 and truncated DELTA7 H-NOXA domains in Escherichia coli strain BL21(DE3) [Ma 2008]
Purification in Nostoc punctiforme: recombinant His-tagged 1-121 and truncated DELTA7 H-NOXA domains from Escherichia coli strain BL21(DE3) by nickel affinity chromatography [Ma 2008]
Names used in Nostoc punctiforme: signal transduction histidine kinase [Ma 2008]; StHK [Ma 2008]

Protein in Escherichia coli K-12: dcuS (P0AEC8) (gene dcuS) [Cheung 2008]
Natural substrates and products in Escherichia coli K-12: a chemical or other stimulus is detected by the periplasmic sensor domain of a transmembrane histidine kinase sensor, which in turn relays a signal through a phosphotransfer cascade to the cognate cytoplasmic response regulator. Such systems lead ultimately to changes in gene expression or cell motility. Mechanisms of ligand binding and signal transduction through the cell membrane, overview [Cheung 2008]
Localisation in Escherichia coli K-12: cell membrane [Cheung 2008]; periplasmic sensor domains [Cheung 2008]
Subunits in Escherichia coli K-12: DcuS shows a mixed alpha/beta-structure containing two subdomains of similar folds, each consisting of a five-stranded antiparallel beta-sheet flanked by helices on either side, structure analysis, residues 42-181 comprise the sensory domain of the enzyme, dimerization of DcuS-42181, overview [Cheung 2008]
Crystal structure in Escherichia coli K-12: purified recombinant selenomethionine-labeled and wild-type GST-tagged DcuS residues 42-181 in complex with C4-dicarboxylate ligand, 18.5 mg/ml protein, hanging-drop vapor diffusion, using a reservoir buffer containing 20-24% PEG monoethyl ether 2000, 15% isopropyl alcohol, 0.2 M ammonium citrate, and 0.1 M sodium acetate, pH 4.5, at 4 °C, 1 week, X-ray diffraction structure determination and analysis [Cheung 2008]
Cloning in Escherichia coli K-12: expression of selenomethionine-labeled DcuS residues 42-181 in Escherichia coli strain BL21(DE3) as GST-tagged protein [Cheung 2008]
Purification in Escherichia coli K-12: recombinant selenomethionine-labeled GST-tagged DcuS residues 42-181 from Escherichia coli strain BL21(DE3) by glutathione affinity chromatography and gel filtration [Cheung 2008]
Names used in Escherichia coli K-12: DcuS [Cheung 2008]

Protein in Alternaria brassicicola: NIK1 (Q66WP9) (strains Abra40 and Abra363H5M) [Dongo 2009]
Natural substrates and products in Alternaria brassicicola: ATP + protein L-histidine -> ADP + protein N-phospho-L-histidine [Dongo 2009]
Cofactors in Alternaria brassicicola: ATP [Dongo 2009]
Function in Alternaria brassicicola: physiological function (the NIK1 gene is involved in ambruticin susceptibility) [Dongo 2009]
Post-translational modification in Alternaria brassicicola: phosphoprotein [Dongo 2009]
Molecular weight in Alternaria brassicicola: 130000 Da (SDS-PAGE) [Dongo 2009]
Cloning in Alternaria brassicicola: expressed in Saccharomyces cerevisiae [Dongo 2009]
Names used in Alternaria brassicicola: NIK1 [Dongo 2009]; osmosensor group III histidine kinase [Dongo 2009]

Protein in Streptococcus pyogenes MGAS2221: serotype M1 [Horstmann 2015]
Natural substrates and products in Streptococcus pyogenes MGAS2221: ATP + CovR L-histidine -> ADP + CovR N-phospho-L-histidine [Horstmann 2015]; ATP + protein L-histidine -> ADP + protein N-phospho-L-histidine [Horstmann 2015]
Cofactors in Streptococcus pyogenes MGAS2221: ATP [Horstmann 2015]
Metals and ions in Streptococcus pyogenes MGAS2221: Mg2+ (required) [Horstmann 2015]
Function in Streptococcus pyogenes MGAS2221: malfunction (a group A streptococci strain selectively deficient in CovS phosphatase activity has a distinct transcriptome relative to that of its parental strain. Inactivation of CovS in the serotype M1 background results in a greater decrease in phosphorylated CovR levels and a greater increase in the transcript levels of CovR-repressed genes than does CovS inactivation in a serotype M3 strain) [Horstmann 2015]; metabolism (compared to a serotype M3 strain, serotype M1 GAS strains have high levels of phosphorylated CovR, low transcript levels of CovR-repressed genes, and strikingly different responses to environmental cues) [Horstmann 2015]; physiological function (two-component gene regulatory systems (TCSs) are a major mechanism by which bacteria respond to environmental stimuli and are critical to infectivity. The control of virulence regulator/sensor kinase (CovRS) TCS is central to the virulence of the major human pathogen group A Streptococcus (GAS). In the system, the histidine kinase CovS primarily serves to phosphorylate CovR, thereby resulting in the repression of virulence factor-encoding genes. Both CovS kinase and phosphatase activities influence the CovR phosphorylation status. Serotype M1 GAS strains have high rates of spontaneous mutations in covS during invasive GAS infection, thus providing a link between TCS molecular function and the epidemiology of deadly bacterial infections) [Horstmann 2015]
Names used in Streptococcus pyogenes MGAS2221: CovS [Horstmann 2015]

Protein in Erythrobacter litoralis: studied in [Swartz 2007]
Substrates and products in Erythrobacter litoralis: upon illumination in the presence of ATP, the enzyme undergoes autophosphorylation [Swartz 2007]
Cofactors in Erythrobacter litoralis: flavin [Swartz 2007]
Activators (+) in Erythrobacter litoralis: light-activated [Swartz 2007]
Cloning in Erythrobacter litoralis: EL368-LOV-HK and EL346-LOV-HK expressed in Escherichia coli [Swartz 2007]
Purification in Erythrobacter litoralis: full-length protein affinity-purified [Swartz 2007]
Application in Erythrobacter litoralis: LOV domain followed by a linking sequence and a C-terminal histidine kinase domain [Swartz 2007]
Names used in Erythrobacter litoralis: histidine kinase [Swartz 2007]

Protein in Vibrio cholerae serotype O1: gene dctB [Cheung 2008]
Localisation in Vibrio cholerae serotype O1: cell membrane [Cheung 2008]; periplasmic sensor domains [Cheung 2008]
Subunits in Vibrio cholerae serotype O1: DctB shows a mixed alpha/beta-structure containing two subdomains of similar folds, each consisting of a five-stranded antiparallel beta-sheet flanked by helices on either side, structure analysis, residues 28-286 comprise the sensory domain of the enzyme, overview [Cheung 2008]
Crystal structure in Vibrio cholerae serotype O1: recombinant selenomethionine-labeled DctB residues 28-286 in complex with C4-dicarboxylate ligand, by hanging-drop vapor diffusion at 4°C against a buffer containing 6% isopropyl alcohol, 0.2 M calcium acetate, and 0.1 M Tris-HCl, pH 7.5, the protein concentration is 8.5 mg/ml with a protein to buffer ratio of 1:1, 2 weeks, X-ray diffraction structure determination and analysis [Cheung 2008]
Cloning in Vibrio cholerae serotype O1: expression of selenomethionine-labeled DctB residues 28-286 in Escherichia coli strain BL21(DE3) [Cheung 2008]
Purification in Vibrio cholerae serotype O1: recombinant selenomethionine-labeled DctB residues 28-286 from Escherichia coli strain BL21(DE3) by anion exchange chromatography and gel filtration, followed by a second step of anion exchange chromatography [Cheung 2008]
Names used in Vibrio cholerae serotype O1: DctB [Cheung 2008]

Protein in Neurospora crassa: dcc-1 (Q7SFA8) [Barba-Ostria 2011]
Function in Neurospora crassa: malfunction (in contrast to the wild-type strain, which forms mature pigmented perithecia, only an insignificant number of small unpigmented mutant fruiting bodies are observed in the dcc-1 deletion mutant, thus deletion of dcc-1 leads to sterility. Supplementation with cAMP does not restore the sexual defects (formation of submerged perithecia) of the DELTAdcc-1 mutant) [Barba-Ostria 2011]; physiological function (two-component signaling pathways are based on phosphoryl group transfer between histidine kinase and response regulator proteins and regulate environmental responses. The DCC-1 protein in Neurospora crasse protein participates in the regulation of processes such as conidiation, perithecial development, and, to a certain degree, carotenogenesis. DCC-1 exerts its effect by promoting cyclic AMP production, including GNA-3 and CR-1, thereby placing this protein within the context of a signaling pathway that operates during conidiation and sexual development. The DCC-1 histidine kinase is required for proper perithecial development, it has a significant role as a negative regulator of sporulation during vegetative growth) [Barba-Ostria 2011]
Source tissue in Neurospora crassa: mycelium [Barba-Ostria 2011]
Cloning in Neurospora crassa: gene NCU00939 [Barba-Ostria 2011]
Names used in Neurospora crassa: DCC-1 protein [Barba-Ostria 2011]; development and carotenogenesis control-1 protein (UniProt) [Barba-Ostria 2011]; NCU00939 [Barba-Ostria 2011]

Protein in Aliivibrio fischeri: VF_A0360 (Q5E0L6) [Brooks 2016]
Function in Aliivibrio fischeri: malfunction (binK mutants exhibit a colonization advantage in a global genetic screen, phenotype, overview. Bacterial biofilm aggregates in the host are larger in strains lacking BinK, whereas overexpression of BinK suppresses biofilm formation and squid colonization) [Brooks 2016]; physiological function (gene VF_A0360 encodes the biofilm inhibitor kinase binK, an orphan hybrid histidine kinase that negatively regulates the Vibrio fischeri symbiotic biofilm (Syp) in vivo and in vitro. Colonization of Euprymna scolopes bobtail squid by Vibrio fischeri bacteria requires bacterial aggregation in host mucus as the symbiont transitions from a planktonic lifestyle in seawater to a biofilm-associated state in the host. Enzyme BinK acts upstream of SypG, the sigma54-dependent transcriptional regulator of the syp biofilm locus. The BinK effects are dependent on intact signaling in the RscS-Syp biofilm pathway. Enzyme BinK antagonizes the signal from RscS and serves as an integral component in Vibrio fischeri biofilm regulation. The hybrid histidine kinase BinK is a negative regulator of in vivo aggregation and squid colonization and of Syp biofilm phenotypes in culture. BinK is acting through SypG and not SypE) [Brooks 2016]
Variants in Aliivibrio fischeri: construction of enzyme-deficient mutant strain rscS*DELTAbinK sypG::Tnerm, competition assays of wild-type and mutant strains in vitro and in vivo, overview. DELTAbinK has no effect in the pSypG sypE+ background [Brooks 2016]
Cloning in Aliivibrio fischeri: gene VF_A0360, genotyping, overview, cloning of plasmid pTn7BinK [Brooks 2016]
Names used in Aliivibrio fischeri: BinK [Brooks 2016]; sensor histidine kinase [Brooks 2016]; VF_A0360 [Brooks 2016]

Protein in Mycobacterium tuberculosis H37Rv: senX3 (P9WGK5) [Supply 1997]; mtrB (P9WGK9) [Via 1996]; senX3 (P9WGK5), mtrB (P9WGK9), kdpD (P9WGL3) [Cole 1998]; studied in [Shrivastava 2007a, Shrivastava 2007b]; dosT (P9WGK1) [Podust 2008]
Substrates and products in Mycobacterium tuberculosis H37Rv: ATP + histidine kinase HK2 -> ADP + histidine kinase HK2 N-phospho-L-histidine [Shrivastava 2007a]; neither HK1 nor HK2 is able to autophosphorylate itself, HK1 is an ATP binding protein, acts as a functional kinase and phosphorylates HK2 by interacting with it, transfer of a phosphoryl group from HK2 to the response regulator TcrA [Shrivastava 2007a]

Protein in Rhizobium leguminosarum: dctB (P10047) [Ronson 1987]; ntrB (P41503) (biovar phaseoli) [Patriarca 1993]
Natural substrates and products in Rhizobium leguminosarum: required for the activation of the C4-dicarboxylate transport structural gene dctA in free-living Rhizobium leguminosarum [Ronson 1987]
Localisation in Rhizobium leguminosarum: membrane (N-terminal region may be located in the periplasm and its C-terminal region in the cytoplasm) [Ronson 1987]
Names used in Rhizobium leguminosarum: C4-dicarboxylate transport sensor protein dctB [Ronson 1987]; DctB [Ronson 1987]; nitrogen regulation protein ntrB [Patriarca 1993]

References:
[Bruggemann 2003] Bruggemann, H.; Baumer, S.; Fricke, W.F.; Wiezer, A.; Liesegang, H.; Decker, I.; Herzberg, C.; Martinez-Arias, R.; Merkl, R.; Henne, A.; Gottschalk, G. The genome sequence of Clostridium tetani, the causative agent of tetanus disease (2003), Proc. Natl. Acad. Sci. USA, 100, 1316-1321.
[Supply 1997] Supply, P.; Magdalena, J.; Himpens, S.; Locht, C. Identification of novel intergenic repetitive units in a mycobacterial two-component system operon (1997), Mol. Microbiol., 26, 991-1003.
[Ronson 1987] Ronson, C.W.; Astwood, P.M.; Nixon, B.T.; Ausubel, F.M. Deduced products of C4-dicarboxylate transport regulatory genes of Rhizobium leguminosarum are homologous to nitrogen regulatory gene products (1987), Nucleic Acids Res., 15, 7921-7934.
[David 1988] David, M.; Daveran, M.L.; Batut, J.; Dedieu, A.; Domergue, O.; Ghai, J.; Hertig, C.; Boistard, P.; Kahn, D. Cascade regulation of nif gene expression in Rhizobium meliloti (1988), Cell, 54, 671-683.
[Gottfert 1990] Gottfert, M.; Grob, P.; Hennecke, H. Proposed regulatory pathway encoded by the nodV and nodW genes, determinants of host specificity in Bradyrhizobium japonicum (1990), Proc. Natl. Acad. Sci. USA, 87, 2680-2684.
[Gottfert 2001] Gottfert, M.; Rothlisberger, S.; Kundig, C.; Beck, C.; Marty, R.; Hennecke, H. Potential symbiosis-specific genes uncovered by sequencing a 410-kilobase DNA region of the Bradyrhizobium japonicum chromosome (2001), J. Bacteriol., 183, 1405-1412.
[Kaneko 2002] Kaneko, T.; Nakamura, Y.; Sato, S.; et al. Complete genomic sequence of nitrogen-fixing symbiotic bacterium Bradyrhizobium japonicum USDA110 (2002), DNA Res., 9, 189-197.
[Anthamatten 1991] Anthamatten, D.; Hennecke, H. The regulatory status of the fixL- and fixJ-like genes in Bradyrhizobium japonicum may be different from that in Rhizobium meliloti (1991), Mol. Gen. Genet., 225, 38-48.
[Gong 1998] Gong, W.; Hao, B.; Mansy, S.S.; Gonzalez, G.; Gilles-Gonzalez, M.A.; Chan, M.K. Structure of a biological oxygen sensor: a new mechanism for heme-driven signal transduction (1998), Proc. Natl. Acad. Sci. USA, 95, 15177-15182.
[Patriarca 1993] Patriarca, E.J.; Riccio, A.; Tate, R.; Colonna-Romano, S.; Iaccarino, M.; Defez, R. The ntrBC genes of Rhizobium leguminosarum are part of a complex operon subject to negative regulation (1993), Mol. Microbiol., 9, 569-577.
[Bassler 1993] Bassler, B.L.; Wright, M.; Showalter, R.E.; Silverman, M.R. Intercellular signalling in Vibrio harveyi: sequence and function of genes regulating expression of luminescence (1993), Mol. Microbiol., 9, 773-786.
[Bassler 1994] Bassler, B.L.; Wright, M.; Silverman, M.R. Multiple signalling systems controlling expression of luminescence in Vibrio harveyi: sequence and function of genes encoding a second sensory pathway (1994), Mol. Microbiol., 13, 273-286.
[Via 1996] Via, L.E.; Curcic, R.; Mudd, M.H.; Dhandayuthapani, S.; Ulmer, R.J.; Deretic, V. Elements of signal transduction in Mycobacterium tuberculosis: in vitro phosphorylation and in vivo expression of the response regulator MtrA (1996), J. Bacteriol., 178, 3314-3321.
[Eraso 1995] Eraso, J.M.; Kaplan, S. Oxygen-insensitive synthesis of the photosynthetic membranes of Rhodobacter sphaeroides: a mutant histidine kinase (1995), J. Bacteriol., 177, 2695-2706.
[Ouchane 1999] Ouchane, S.; Kaplan, S. Topological analysis of the membrane-localized redox-responsive sensor kinase PrrB from Rhodobacter sphaeroides 2.4.1 (1999), J. Biol. Chem., 274, 17290-17296.
[Qian 1996] Qian, Y.; Tabita, F.R. A global signal transduction system regulates aerobic and anaerobic CO2 fixation in Rhodobacter sphaeroides (1996), J. Bacteriol., 178, 12-18.
[Ward 1995] Ward, M.J.; Bell, A.W.; Hamblin, P.A.; Packer, H.L.; Armitage, J.P. Identification of a chemotaxis operon with two cheY genes in Rhodobacter sphaeroides (1995), Mol. Microbiol., 17, 357-366.
[Cole 1998] Cole, S.T.; Brosch, R.; Parkhill, J.; Garnier, T.; et al. Deciphering the biology of Mycobacterium tuberculosis from the complete genome sequence (1998), Nature, 393, 537-544.
[Shrivastava 2007a] Shrivastava, R.; Ghosh, A.K.; Das, A.K. Probing the nucleotide binding and phosphorylation by the histidine kinase of a novel three-protein two-component system from Mycobacterium tuberculosis (2007), FEBS Lett., 581, 1903-1909.
[Shrivastava 2007b] Shrivastava, R.; Das, A.K. Temperature and urea induced conformational changes of the histidine kinases from Mycobacterium tuberculosis (2007), Int. J. Biol. Macromol., 41, 154-161.
[Swartz 2007] Swartz, T.E.; Tseng, T.; Frederickson, M.A.; Paris, G.; Comerci, D.J.; Rajashekara, G.; Kim, J.; Mudgett, M.B.; Splitter, G.A.; Ugalde, R.A.; Goldbaum, F.A.; Briggs, W.R.; Bogomolni, R.A. Blue-light-activated histidine kinases: Two-component sensors in Bacteria (2007), Science, 317, 1090-1093.
[Ma 2008] Ma, X.; Sayed, N.; Baskaran, P.; Beuve, A.; van den Akker, F. PAS-mediated dimerization of soluble guanylyl cyclase revealed by signal transduction histidine kinase domain crystal structure (2008), J. Biol. Chem., 283, 1167-1178.
[Cheung 2008] Cheung, J.; Hendrickson, W.A. Crystal structures of C4-dicarboxylate ligand complexes with sensor domains of histidine kinases DcuS and DctB (2008), J. Biol. Chem., 283, 30256-30265.
[Dongo 2009] Dongo, A.; Bataille-Simoneau, N.; Campion, C.; Guillemette, T.; Hamon, B.; Iacomi-Vasilescu, B.; Katz, L.; Simoneau, P. The group III two-component histidine kinase of filamentous fungi is involved in the fungicidal activity of the bacterial polyketide ambruticin (2009), Appl. Environ. Microbiol., 75, 127-134.
[Podust 2008] Podust, L.M.; Ioanoviciu, A.; Ortiz de Montellano, P.R. 2.3 A X-ray structure of the heme-bound GAF domain of sensory histidine kinase DosT of Mycobacterium tuberculosis (2008), Biochemistry, 47, 12523-12531.
[Lai 2009] Lai, T.H.; Kumagai, Y.; Hyodo, M.; Hayakawa, Y.; Rikihisa, Y. The Anaplasma phagocytophilum PleC histidine kinase and PleD diguanylate cyclase two-component system and role of cyclic Di-GMP in host cell infection (2009), J. Bacteriol., 191, 693-700.
[Bick 2009] Bick, M.J.; Lamour, V.; Rajashankar, K.R.; Gordiyenko, Y.; Robinson, C.V.; Darst, S.A. How to switch off a histidine kinase: crystal structure of Geobacillus stearothermophilus KinB with the inhibitor Sda (2009), J. Mol. Biol., 386, 163-177.
[Buelow 2010] Buelow, D.R.; Raivio, T.L. Three (and more) component regulatory systems - auxiliary regulators of bacterial histidine kinases (2010), Mol. Microbiol., 75, 547-566.
[Barba-Ostria 2011] Barba-Ostria, C.; Lledias, F.; Georgellis, D. The Neurospora crassa DCC-1 protein, a putative histidine kinase, is required for normal sexual and asexual development and carotenogenesis (2011), Eukaryot. Cell, 10, 1733-1739.
[Horstmann 2015] Horstmann, N.; Sahasrabhojane, P.; Saldana, M.; Ajami, N.J.; Flores, A.R.; Sumby, P.; Liu, C.G.; Yao, H.; Su, X.; Thompson, E.; Shelburne, S.A. Characterization of the effect of the histidine kinase CovS on response regulator phosphorylation in group A Streptococcus (2015), Infect. Immun., 83, 1068-1077.
[Chourashi 2016] Chourashi, R.; Mondal, M.; Sinha, R.; Debnath, A.; Das, S.; Koley, H.; Chatterjee, N.S. Role of a sensor histidine kinase ChiS of Vibrio cholerae in pathogenesis (2016), Int. J. Med. Microbiol., 306, 657-665.
[Brooks 2016] Brooks, J.F.; Mandel, M.J. The histidine kinase BinK is a negative regulator of biofilm formation and squid colonization (2016), J. Bacteriol., 198, 2596-2607.
[Duan 2013] Duan, Y.; Ge, C.; Liu, S.; Wang, J.; Zhou, M. A two-component histidine kinase Shk1 controls stress response, sclerotial formation and fungicide resistance in Sclerotinia sclerotiorum (2013), Mol. Plant Pathol., 14, 708-718.